*Streptomycin Biosynthesis in Trypanosoma cruzi Dm28c
Subsystem of iIS312, a genome-scale metabolic model of Trypanosoma cruzi Dm28c. It holds 1 reaction and 1 gene.

- Beta D glucose 6 phosphate C6H11O9P → 1D-myo-Inositol 1-phosphate in the cytosol. Myo-Inositol-1-phosphate synthase, encoded by TCDM_08270.